PhrR regulon
Vibrio angustum S14, RegPrecise 3

Biological process: Light-dependent DNA repair
Effector: Heat shock; Adenosylcobalamin
Regulator family: MerR
Regulator locus tag: VAS14_11864
Regulog: PhrR - Vibrionales
Regulator type: Transcription factor
Regulation mode: repressor
Size: 12 genes in 1 operons
Method: comparative genomics reconstruction; positions are relative to the first gene's start codon

Regulated operons:
Operon COG3272-VAS14_11849-COG3272-metY-phrR-phr-PF07366-PF00106-PF01593-PF07103-PF02353-PF11086
  Site: TATACAATAAAAAAACTTGTACA at -87 (score 6.2)
  COG3272 (VAS14_11844): COG1683: Uncharacterized conserved protein / COG3272: Hypothetical protein YbgA
  VAS14_11849: hypothetical protein
  COG3272 (VAS14_11854): COG1683: Uncharacterized conserved protein / COG3272: Hypothetical protein YbgA
  metY (VAS14_11859): O-acetylhomoserine sulfhydrylase (EC 2.5.1.49) / O-succinylhomoserine sulfhydrylase (EC 2.5.1.48)
  phrR (VAS14_11864): Transcriptional regulator, MerR family, associated with photolyase
  phr (VAS14_11869): Deoxyribodipyrimidine photolyase (EC 4.1.99.3)
  PF07366 (VAS14_11874): Protein of unknown function DUF1486
  PF00106 (VAS14_11879): Oxidoreductase, short-chain dehydrogenase/reductase family (EC 1.1.1.-)
  PF01593 (VAS14_11884): Flavin containing amine oxidoreductase
  PF07103 (VAS14_11889): Protein of unknown function DUF1365
  PF02353 (VAS14_11894): S-adenosyl-L-methionine dependent methyltransferase, similar to cyclopropane-fatty-acyl-phospholipid synthase
  PF11086 (VAS14_11899): Protein of unknown function DUF2878
